Pathway: N(7)-methylguanine-tRNA biosynthesis
Organism: Mycobacterium leprae (strain TN)

Class: tRNA modification

Member: tRNA (guanine-N(7)-)-methyltransferase, gene trmB (ML2622), UniProt Q9CCZ9, EC 2.1.1.33
  guanosine(46) in tRNA + S-adenosyl-L-methionine = N(7)-methylguanosine(46) in tRNA + S-adenosyl-L-homocysteine [RHEA:42708]
  Evidence for the pathway: by sequence model
